Reaction: H2O + 2-Aminobenzoyl-KLRFSPQ-N-(2,4-dinitrophenyl)ethylenediamine <-> 2-Aminobenzoyl-KLR + FSPQ-N-(2,4-dinitrophenyl)ethylenediamine (SABIO-RK)
MetaNetX Reaction: MNXR130645

Trypanosoma cruzi: cruzipain (EC 3.4.22.51).
  H2O + 2-Aminobenzoyl-KLRFSPQ-N-(2,4-dinitrophenyl)ethylenediamine => 2-Aminobenzoyl-KLR + FSPQ-N-(2,4-dinitrophenyl)ethylenediamine; rate law Michaelis-Menten; recombinant; pH 6.5, 30 °C; kcat 13.9 s^-1, Km(2-Aminobenzoyl-KLRFSPQ-N-(2,4-dinitrophenyl)ethylenediamine) 7.8e-06 M, kcat/Km(2-Aminobenzoyl-KLRFSPQ-N-(2,4-dinitrophenyl)ethylenediamine) 1.782e+06 M^-1 s^-1